Transport systems of one family in the Transporter Classification Database (Putative transport proteins).

LprG (P27) lipoprotein
Example: LprG of Mycobacterium tuberculosis (P0A518) [Bacteria]
Protein: lprG (P0A5I8) - Lipoarabinomannan carrier protein LprG - Mycobacterium tuberculosis (strain CDC 1551 / Oshkosh) - 1 TMS - Cell membrane / Lipid-anchor

LppX lipoprotein
Example: LppX of Mycobacterium tuberculosis (P65306) [Bacteria]
Protein: lppX (P65306) - Putative phthiocerol dimycocerosate transporter LppX - Mycobacterium tuberculosis (strain CDC 1551 / Oshkosh) - 1 TMS - Cell membrane / Lipid-anchor

Prokaryotic lipoprotein of 265 aas with 1 N-terminal TMS.
Example: Lipoprotein of Gordonia sihwensis
Protein: L7LJ31 - Lipoprotein - Gordonia sihwensis NBRC 108236 - Cell envelope

Prokaryotic lipoprotein and Lipoarabinomannan carrier protein, LprG, of 236 aas with 1 N-terminal TMS.
Example: LprG of Actinomadura macrotermitis
Protein: MQY02608.1 - Lipoarabinomannan carrier protein LprG - Actinomadura macrotermitis

The entry described above is The Putative Mycobacterial Outer Membrane Porin, LprG (LprG; P27) Family (TC 9.B.138).